TPP - Bacillales
Bacillales, RegPrecise 3

Biological process: Thiamine biosynthesis
Effector: Thiamine pyrophosphate
Regulator family: RF00059
Regulator type: RNA regulatory element
Genomes: Bacillus clausii KSM-K16 (12 genes); Oceanobacillus iheyensis HTE831 (13 genes); Bacillus subtilis subsp. subtilis str. 168 (14 genes); Bacillus cereus ATCC 14579 (19 genes); Geobacillus kaustophilus HTA426 (10 genes); Bacillus halodurans C-125 (8 genes); Bacillus licheniformis DSM 13 (13 genes); Bacillus pumilus SAFR-032 (13 genes); Paenibacillus sp. JDR-2 (10 genes); Bacillus amyloliquefaciens FZB42 (18 genes); Anoxybacillus flavithermus WK1 (13 genes)

Regulated gene orthologs, most conserved first:
- thiC (Phosphomethylpyrimidine synthase): 10 of 11 genomes (ABC1733, BSU08790, BC5227, GK0370, BH1431, BLi00940, BPUM_2421, Pjdr2_0731, RBAM_009060, Aflv_1650)
- tenA (4-amino-5-aminomethyl-2-methylpyrimidine hydrolase TenA): 10 of 11 genomes (ABC0669, OB0475, BSU11650, BC2551, GK0618, BLi04205, BPUM_1094, Pjdr2_5407, RBAM_011660, Aflv_2320)
- thiS (Sulfur carrier protein ThiS): 9 of 11 genomes (ABC1734, BSU11680, BC0748, GK0624, BH1432, BLi01262, BPUM_1097, RBAM_011690, Aflv_2314)
- thiG (Thiazole synthase ThiG): 9 of 11 genomes (ABC1735, BSU11690, BC0749, GK0625, BH1433, BLi01263, BPUM_1098, RBAM_011700, Aflv_2313)
- thiO (Glycine oxidase ThiO (EC 1.4.3.19)): 9 of 11 genomes (ABC1736, BSU11670, BC0747, GK0623, BH1434, BLi01261, BPUM_1096, RBAM_011680, Aflv_2315)
- thiD (Phosphomethylpyrimidine kinase (EC 2.7.4.7)): 9 of 11 genomes (ABC1737, OB0474, BSU11710, BC0751, BH1435, BLi01265, BPUM_1100, RBAM_005710, Aflv_2311)
- ykoE (Substrate-specific component YkoE of thiamin-regulated ECF transporter for HydroxyMethylPyrimidine): 8 of 11 genomes (ABC1933, OB0805, BSU13230, GK0619, BLi04204, BPUM_3573, RBAM_013090, Aflv_2319)
- ykoD (Duplicated ATPase component YkoD of energizing module of thiamin-regulated ECF transporter for HydroxyMethylPyrimidine): 8 of 11 genomes (ABC1934, OB0804, BSU13220, GK0620, BLi04203, BPUM_3572, RBAM_013080, Aflv_2318)
- ykoC (Transmembrane component YkoC of energizing module of thiamin-regulated ECF transporter for HydroxyMethylPyrimidine): 8 of 11 genomes (ABC1935, OB0803, BSU13210, GK0621, BLi04202, BPUM_3571, RBAM_013070, Aflv_2317)
- thiT (Substrate-specific component ThiT of thiamin ECF transporter): 7 of 11 genomes (OB1371, BSU30990, BC4808, BH0830, BLi03258, BPUM_2725, RBAM_028100)
- tenI (Thiamin-phosphate pyrophosphorylase (EC 2.5.1.3)): 7 of 11 genomes (BSU11660, BC0746, GK0622, BLi01260, BPUM_1095, RBAM_011670, Aflv_2316)
- thiF (Sulfur carrier protein adenylyltransferase ThiF): 7 of 11 genomes (BSU11700, BC0750, GK0626, BLi01264, BPUM_1099, RBAM_011710, Aflv_2312)
- ylmB (N-formyl-4-amino-5-aminomethyl-2-methylpyrimidine deformylase ( EC 3.5.1.- )): 4 of 11 genomes (ABC0668, BSU15350, BH2678, RBAM_015180)
- thiM (Hydroxyethylthiazole kinase (EC 2.7.1.50)): 3 of 11 genomes (OB0473, BC0419, Aflv_1345)
- thiE (Thiamin-phosphate pyrophosphorylase (EC 2.5.1.3)): 3 of 11 genomes (OB0472, BC0420, Aflv_1346)
- ykoF (Additional substrate-binding component of thiamin-regulated ECF transporter for HydroxyMethylPyrimidine): 2 of 11 genomes (OB0806, BSU13240)
- COG0011 (Cytoplasmic thiamin-binding component of thiamin ABC transporter, COG0011 family): 2 of 11 genomes (BC0424, Pjdr2_3509)
- thiX2 (Thiamin ABC transporter, transmembrane component): 2 of 11 genomes (BC0425, Pjdr2_3508)
- thiY2 (Thiamin ABC transporter, substrate-binding component): 2 of 11 genomes (BC0426, Pjdr2_3510)
- thiZ2 (Thiamin ABC transporter, ATPase component): 2 of 11 genomes (BC0427, Pjdr2_3507)
- thiZ (Hydroxymethylpyrimidine ABC transporter, ATPase component): 2 of 11 genomes (BC0743, Pjdr2_5406)
- thiX (Hydroxymethylpyrimidine ABC transporter, transmembrane component): 2 of 11 genomes (BC0744, Pjdr2_5405)
- thiY (Hydroxymethylpyrimidine ABC transporter, substrate-binding component): 2 of 11 genomes (BC0745, Pjdr2_5404)
- thiW (Substrate-specific component ThiW of predicted thiazole ECF transporter): 1 of 11 genomes (OB0476)
- COG0084 (TatD-related deoxyribonuclease, COG0084): 1 of 11 genomes (Pjdr2_3506)
- thyA (Thymidylate synthase (EC 2.1.1.45)): 1 of 11 genomes (RBAM_005690)
- RBAM_005700 (S-adenosylmethionine (SAM)-dependent methyltransferase): 1 of 11 genomes (RBAM_005700)
